Reaction: H2O + Acetylcholine <-> Acetate + Choline (SABIO-RK)

Hirudo medicinalis: acetylcholinesterase (EC 3.1.1.7). Source: Solubilization, molecular forms, purification and substrate specificity of two acetylcholinesterases in the medicinal leech (Hirudo medicinalis) (PMID 7702560).
  - Acetylcholine + H2O => Choline + Acetate; rate law Michaelis-Menten; pH 7.2, 25 °C; concentration(Acetylcholine) 3e-06 to 0.0001 M, kcat 11.7 s^-1, kcat/Km(Acetylcholine) 1.67e+05 M^-1 s^-1, Vmax 0.0001583 mol s^-1 g^-1, Km(Acetylcholine) 7e-05 M
  - H2O + Acetylcholine => Acetate + Choline; rate law Michaelis-Menten; pH 7.2, 25 °C; kcat/Km(Acetylcholine) 1.19e+06 M^-1 s^-1, Vmax 0.0003383 mol s^-1 g^-1, Km(Acetylcholine) 2.5e-05 M, concentration(Acetylcholine) 3e-06 to 0.0001 M, kcat 29.73 s^-1
Mus musculus: acetylcholinesterase (EC 3.1.1.7), Ache (P21836). Source: Acetylcholinesterase active centre and gorge conformations analysed by combinatorial mutations and enantiomeric phosphonates (PMID 12665427).
  - Acetylcholine + H2O => Acetate + Choline; recombinant; pH 7, 22 °C; Kd(Acetylcholine) 0.0096 ± 0.002 M, kcat/Km(Acetylcholine) 5.333e+07 M^-1 s^-1, unknown 0.2 ± 0.04, kcat 2500 ± 666.7 s^-1, Km(Acetylcholine) 4.7e-05 ± 7e-06 M, concentration(Acetylcholine) 1e-05 to 0.1 M
  - H2O + Acetylcholine => Choline + Acetate; Km(Acetylcholine) 0.0001 ± 7e-06 M, concentration(Acetylcholine) 1e-05 to 0.1 M, kcat/Km(Acetylcholine) 6.667e+06 M^-1 s^-1, Kd(Acetylcholine) 0.062 ± 0.03 M, kcat 666.7 ± 33.33 s^-1, unknown 0.62 ± 0.07
  - Acetylcholine + H2O => Choline + Acetate; Kd(Acetylcholine) 0.0055 ± 0.0034 M, kcat 233.3 ± 66.67 s^-1, kcat/Km(Acetylcholine) 6.833e+05 M^-1 s^-1, concentration(Acetylcholine) 1e-05 to 0.1 M, Km(Acetylcholine) 0.00034 ± 0.0001 M, unknown 5.7 ± 2.1
  - H2O + Acetylcholine => Choline + Acetate; concentration(Acetylcholine) 1e-05 to 0.1 M, Km(Acetylcholine) 7.6e-05 ± 2e-05 M, unknown 3.3 ± 0.6, Kd(Acetylcholine) 0.0024 ± 0.0002 M, kcat/Km(Acetylcholine) 4.333e+06 M^-1 s^-1, kcat 333.3 ± 33.33 s^-1
  - Acetylcholine + H2O => Choline + Acetate; kcat 650 ± 83.33 s^-1, Km(Acetylcholine) 0.00015 ± 8e-05 M, unknown 2.6 ± 0.9, kcat/Km(Acetylcholine) 4.333e+06 M^-1 s^-1, Kd(Acetylcholine) 0.014 ± 0.008 M, concentration(Acetylcholine) 1e-05 to 0.1 M
  - H2O + Acetylcholine => Choline + Acetate; unknown 3.2 ± 0.5, Kd(Acetylcholine) 0.021 ± 0.019 M, kcat 250 ± 83.33 s^-1, kcat/Km(Acetylcholine) 3.667e+06 M^-1 s^-1, concentration(Acetylcholine) 1e-05 to 0.1 M, Km(Acetylcholine) 6.9e-05 ± 3e-05 M
  - Acetylcholine + H2O => Acetate + Choline; Kd(Acetylcholine) 0.0091 M, unknown 3.6, Km(Acetylcholine) 0.00019 M, kcat 183.3 s^-1, kcat/Km(Acetylcholine) 9.667e+05 M^-1 s^-1, concentration(Acetylcholine) 1e-05 to 0.1 M
  - H2O + Acetylcholine => Choline + Acetate; Kd(Acetylcholine) 0.014 ± 0.007 M, concentration(Acetylcholine) 1e-05 to 0.1 M, kcat 283.3 ± 1.667 s^-1, kcat/Km(Acetylcholine) 1.833e+06 M^-1 s^-1, unknown 0.33 ± 0.07, Km(Acetylcholine) 0.00015 ± 2e-05 M
  - Acetylcholine + H2O => Choline + Acetate; kcat 166.7 ± 1.667 s^-1, kcat/Km(Acetylcholine) 1.667e+06 M^-1 s^-1, Kd(Acetylcholine) 0.038 ± 0.01 M, concentration(Acetylcholine) 1e-05 to 0.1 M, Km(Acetylcholine) 0.0001 ± 4e-05 M, unknown 7.1 ± 5.3
  - Acetylcholine + H2O => Choline + Acetate; inhibited by Rp-Isopropyl methylphosphonyl thiocholine; rate const. 0.01 ± 0.003333 s^-1, concentration(Acetylcholine) 1e-05 to 0.1 M, kcat/Km(Acetylcholine) 6.833e+05 M^-1 s^-1, Kd(Acetylcholine) 0.0055 ± 0.0034 M, kcat 233.3 ± 66.67 s^-1, Km(Acetylcholine) 0.00034 ± 0.0001 M, unknown 5.7 ± 2.1, time 0 to 1800 s, Ki(Rp-Isopropyl methylphosphonyl thiocholine) 2.2e-07 ± 1.3e-07 M
  - H2O + Acetylcholine => Acetate + Choline; inhibited by Sp-Cycloheptyl methylphosphonyl thiocholine; time 0 to 1800 s, Kd(Acetylcholine) 0.021 ± 0.019 M, concentration(Acetylcholine) 1e-05 to 0.1 M, Ki(Sp-Cycloheptyl methylphosphonyl thiocholine) 3.6e-08 ± 1.5e-08 M, unknown 3.2 ± 0.5, kcat 250 ± 83.33 s^-1, kcat/Km(Acetylcholine) 3.667e+06 M^-1 s^-1, Km(Acetylcholine) 6.9e-05 ± 3e-05 M, rate const. 0.01833 ± 0.005 s^-1
  - Acetylcholine + H2O => Choline + Acetate; inhibited by Rp-Cycloheptyl methylphosphonyl thiocholine; concentration(Acetylcholine) 1e-05 to 0.1 M, kcat 250 ± 83.33 s^-1, time 0 to 1800 s, Ki(Rp-Cycloheptyl methylphosphonyl thiocholine) 7.4e-08 ± 4.9e-08 M, kcat/Km(Acetylcholine) 3.667e+06 M^-1 s^-1, Km(Acetylcholine) 6.9e-05 ± 3e-05 M, unknown 3.2 ± 0.5, rate const. 0.01 ± 0.003333 s^-1, Kd(Acetylcholine) 0.021 ± 0.019 M
  - H2O + Acetylcholine => Acetate + Choline; inhibited by Sp-Cycloheptyl methylphosphonyl thiocholine; rate const. 0.02167 ± 0.006667 s^-1, Kd(Acetylcholine) 0.014 ± 0.007 M, kcat 283.3 ± 1.667 s^-1, unknown 0.33 ± 0.07, Km(Acetylcholine) 0.00015 ± 2e-05 M, kcat/Km(Acetylcholine) 1.833e+06 M^-1 s^-1, concentration(Acetylcholine) 1e-05 to 0.1 M, time 0 to 1800 s, Ki(Sp-Cycloheptyl methylphosphonyl thiocholine) 8.3e-08 ± 4.9e-08 M
  - H2O + Acetylcholine => Acetate + Choline; inhibited by Sp-3,3-Dimethylbutyl methylphosphonyl thiocholine; Km(Acetylcholine) 0.0001 ± 4e-05 M, time 0 to 1800 s, unknown 7.1 ± 5.3, Ki(Sp-3,3-Dimethylbutyl methylphosphonyl thiocholine) 1.2e-08 ± 5e-09 M, rate const. 0.06333 ± 0.01833 s^-1, Kd(Acetylcholine) 0.038 ± 0.01 M, concentration(Acetylcholine) 1e-05 to 0.1 M, kcat/Km(Acetylcholine) 1.667e+06 M^-1 s^-1, kcat 166.7 ± 1.667 s^-1